membrane protein BRI3
KEGG ortholog K27954
Symbol: BRI3

## Functional classification
- KEGG Orthology (KO) > Not Included in Pathway or Brite > Unclassified: signaling and cellular processes > Signaling proteins

## Genes in model organisms
- Homo sapiens (human): BRI3
- Mus musculus (house mouse): Bri3
- Drosophila melanogaster (fruit fly): CG12012
- Rattus norvegicus (rat): Bri3
- Danio rerio (zebrafish): bri3

## References
- Kavak E et al. Analysis of the Wnt/B-catenin/TCF4 pathway using SAGE, genome-wide microarray and promoter analysis: Identification of BRI3 and HSF2 as novel targets. Cell Signal 22:1523-35 (2010) PMID:20538055
- Wu H et al. bri3, a novel gene, participates in tumor necrosis factor-alpha-induced cell death. Biochem Biophys Res Commun 311:518-24 (2003) PMID:14592447
